MNXR94884: 3-hydroxyacyl-[acyl-carrier-protein] dehydratase (n-C18:1)

Reaction: Trans-3-cis-11-vacceoyl-[acyl-carrier protein] (MNXM5958) + H2O (WATER) = (R)-3-hydroxy-cis-vacc-11-enoyl-[acyl-carrier protein] (MNXM6557)
Not balanced or not checked.
EC numbers: 4.2.1.61 (Transferred entry: 4.2.1.59)

The same reaction in each source database:
- BiGG 3HAD181 (3-hydroxyacyl-[acyl-carrier-protein] dehydratase (n-C18:1)): H2O H2O + Trans-3-cis-11-vacceoyl-[acyl-carrier protein] = (R)-3-hydroxy-cis-vacc-11-enoyl-[acyl-carrier protein]
- BiGG 3HAD181_1 (3-hydroxyacyl-[acyl-carrier-protein] dehydratase ((11Z)-n-C18:1)): H2O H2O + Trans-3-cis-11-vacceoyl-[acyl-carrier protein] = (R)-3-hydroxy-cis-vacc-11-enoyl-[acyl-carrier protein]
- ModelSEED rxn07980 (3-hydroxyacyl-[acyl-carrier-protein] dehydratase (n-C18:1); 3-hydroxyacyl-[acyl-carrier-protein] dehydratase ((11Z)-n-C18:1); 3HAD181): (R)-3-hydroxy-cis-vacc-11-enoyl-[acyl-carrier protein] = H2O + trans-3-cis-11-vacceoyl-[acyl-carrier protein]
- ModelSEED rxn34697 (3-hydroxyacyl-[acyl-carrier-protein] dehydratase ((11Z)-n-C18:1); 3-hydroxyacyl-[acyl-carrier-protein] dehydratase (n-C18:1); R_3HAD181): (R)-3-hydroxy-cis-vacc-11-enoyl-[acyl-carrier protein] = H2O + trans-3-cis-11-vacceoyl-[acyl-carrier protein]
